CKB
Type: protein
Organism: Homo sapiens
Identifier: P12277
Protein name: Creatine kinase B-type

Targets:
CKB up-regulates the quantity of N-phosphocreatine (small molecule) by chemical modification. PMID 18502307
CKB up-regulates the quantity of ACTB by relocalization. PMID 19333390